MNXR165924: glucose-1-phospho-D-mannosylglycoprotein phosphodiesterase

Reaction: alpha-D-glucose 1-phosphate (MNXM1364214) + alpha-D-mannose derivative (MNXM3535) = 6-(alpha-D-glucose-1-phospho)-alpha-D-mannosyl derivative (MNXM736162) + H2O (WATER)
Not balanced or not checked.
EC numbers: 3.1.4.51 (glucose-1-phospho-D-mannosylglycoprotein phosphodiesterase)

The same reaction in each source database:
- Rhea 18045: 6-(alpha-D-glucose-1-phospho)-alpha-D-mannosyl derivative + H2O = alpha-D-mannose derivative + alpha-D-glucose 1-phosphate + H(+)
